Reaction: (2E,4Z)-5-Fluoro-2-hydroxypenta-2,4-dienoic acid <-> 5-Fluoro-2-oxo-4-pentenoate (SABIO-RK)

Leptothrix cholodnii: 2-hydroxymuconate tautomerase (EC 5.3.2.6), Lcho_3339 (B1Y2E4).
  (2E,4Z)-5-Fluoro-2-hydroxypenta-2,4-dienoic acid => 5-Fluoro-2-oxo-4-pentenoate; recombinant; pH 7.3, 24 °C; Km((2E,4Z)-5-Fluoro-2-hydroxypenta-2,4-dienoic acid) 0.00085 ± 9.4e-05 M, kcat 25 ± 2 s^-1, kcat/Km((2E,4Z)-5-Fluoro-2-hydroxypenta-2,4-dienoic acid) 2.9e+04 ± 4000 M^-1 s^-1, concentration(unknown compound) 5e-07 M, concentration((2E,4Z)-5-Fluoro-2-hydroxypenta-2,4-dienoic acid) 2e-05 to 0.0003 M
Pseudomonas putida: 2-hydroxymuconate tautomerase (EC 5.3.2.6), xylH (Q01468).
  (2E,4Z)-5-Fluoro-2-hydroxypenta-2,4-dienoic acid => 5-Fluoro-2-oxo-4-pentenoate; recombinant; pH 7.3, 24 °C; kcat/Km((2E,4Z)-5-Fluoro-2-hydroxypenta-2,4-dienoic acid) 2.3e+05 ± 4e+04 M^-1 s^-1, concentration((2E,4Z)-5-Fluoro-2-hydroxypenta-2,4-dienoic acid) 2e-05 to 0.0003 M, concentration(unknown compound) 6.6e-08 M, kcat 110 ± 10 s^-1, Km((2E,4Z)-5-Fluoro-2-hydroxypenta-2,4-dienoic acid) 0.00047 ± 5.6e-05 M